Receptor mediated endocytosis and lysosomal overload leading to kidney toxicity
Adverse outcome pathway 257, AOP-Wiki
OECD status: Under Development

Abstract:
This Adverse Outcome Pathway describes the sequential key events that link lysosomal overload to kidney toxicity. It is well established that polybasic drugs and compounds with peptidic structure (e.g. aminoglycosides, polymyxins), heavy metals bound to proteins (e.g. Cd-metallothionine) and urinary proteins that pass the glomerular filter may bind to multiligand, endocytic receptors expressed at the brush-boarder of renal tubule cells located within the proximal convoluted tubule (PCT), resulting in proximal tubule cell uptake via receptor-mediated endocytosis (MIE) [1-5]. Due to low lysosomal pH, endocytosed compounds may be trapped within lysosomes and accumulate in this organelle, leading to disruption of lysosomal function (KE1) and lysosomal swelling. Disturbance of lysosomal function eventually leads to disruption of lysosomes (KE2) and release of reactive oxygen species and cytotoxic lysosomal enzymes, resulting in proximal tubule cell toxicity (KE3) [3, 4, 6]

Events in order:
1. Molecular initiating event: Binding of substrate, endocytic receptor [molecular level]
2. Key event: Disturbance, Lysosomal function [cellular level]
3. Key event: Disruption, Lysosome [cellular level]
4. Key event: Increase, Cytotoxicity (renal tubular cell) [cellular level]
5. Adverse outcome: Occurrence, Kidney toxicity [organ level]

Causal links:
- Binding of substrate, endocytic receptor -> Disturbance, Lysosomal function (adjacent, evidence high, quantitative understanding low)
- Disturbance, Lysosomal function -> Disruption, Lysosome (adjacent, evidence high, quantitative understanding low)
- Disruption, Lysosome -> Increase, Cytotoxicity (renal tubular cell) (adjacent, evidence high, quantitative understanding low)
- Increase, Cytotoxicity (renal tubular cell) -> Occurrence, Kidney toxicity (adjacent, evidence high, quantitative understanding moderate)

Prototypical stressors: Aminoglycosides; Gentamicin (CAS 1403-66-3); Tobramycin (CAS 32986-56-4); Vancomycin (CAS 1404-90-6); Polymyxin B (CAS 1404-26-8); Colistin (CAS 1066-17-7); Albumin (CAS 308060-74-4); low molecular weight proteins; Cadmium (CAS 7440-43-9)

Taxa (evidence): Human, rat, mouse (high), dog, Monkey
Life stages: All life stages
Sex: Unspecific (high)

Domain of applicability:
Although mechanistic data on KEs and KERs in this AOP are mostly derived from studies in rodents, the described AOP presents a general mechanism leading to kidney toxicity in wide range of species, including human, mice, rat, dog, monkey. The described AOP is not limited to a specific life stage or sex.
Human, Mice, Rat, Dog, Monkey

Weight of evidence:
Concordance of dose-response relationships
This is still a qualitiative description of the pathway. There is at present no quantitative information on dose-response relationships. Experiments are underway to provide quantitative understanding of dose-response relationships and response-response relationships between upstream and downstream KEs.
Temporal concordance among the key events and adverse outcome
The individual KEs are shown to occur prior to or concomitant with the onset of nephrotoxicity.
Strength, consistency, and specificity of association of adverse outcome and initiating event
The scientific evidence on the association between inhibition of lysosomal overload initiated by receptor-mediated endocytosis and kidney toxicity (AO) is strong and consistent.
Biological plausibility, coherence, and consistency of the experimental evidence
The described AOP is biologically plausible, coherent and supported by experimental data.
Alternative mechanism(s) that logically present themselves and the extent to which they may distract from the postulated AOP
There are no alternative mechanism(s) that logically present themselves.
Uncertainties, inconsistencies and data gaps
This AOP is plausible and consistent with general biological knowledge. Quantitative information on dose response-relationships as well as response-response relationships for upstream and downstream KEs is needed to support its applicability for the development of alternative in vitro tests for nephrotoxicity testing.

Quantitative considerations:
Quantitative data on KERs between upstream and downstream KE are still lacking.

Potential applications:
The described AOP is intended to provide a mechanistic framework for the development of in vitro bioactivity assays capable of predicting quantitative points of departure for safety assessment with regard to nephrotoxicity. Such assays may form part of an integrated testing strategy to reduce the need for repeated dose toxicity studies (e.g. OECD Guideline 407; OECD Guideline 407).

References:
1. Verroust, P.J., et al., The tandem endocytic receptors megalin and cubilin are important proteins in renal pathology. Kidney Int, 2002. 62(3): p. 745-56.
2. Moestrup, S.K., et al., Evidence that epithelial glycoprotein 330/megalin mediates uptake of polybasic drugs. J Clin Invest, 1995. 96(3): p. 1404-13.
3. Schnellmann, R.G., Toxic Responses of the Kidney, in Casarett and Doull´s Toxicology. The Basic Science of Poisons, C.D. Klaassen, Editor. 2013, Mcgraw-Hill Education Ltd: Kansas City.
4. Khan, K.N.M. and C.L. Alden, Kidney, in Handbook of Toxicologic Pathology, W.M. Haschek, C.G. Rousseaux, and M.A. Wallig, Editors. 2002, Academic Press: San Diego.
5. Thevenod, F., Nephrotoxicity and the proximal tubule. Insights from cadmium. Nephron Physiol, 2003. 93(4): p. p87-93.
6. Liu, W.J., et al., Urinary proteins induce lysosomal membrane permeabilization and lysosomal dysfunction in renal tubular epithelial cells. Am J Physiol Renal Physiol, 2015. 308(6): p. F639-49.